Tnfrsf4
Organism: Mus musculus
Protein name: Tumor necrosis factor receptor superfamily member 4

Ligands in cell-cell communication lists:
1. Tnfsf4 (Tumor necrosis factor ligand superfamily member 4): listed by Baccin 2020, Cain 2020, CellChatDB v2, CellTalkDB, ConnectomeDB2025, LIANA mouse consensus, NicheNet v1, Skelly 2018, Yuzwa 2016; OX40 signalling; secreted signaling; KEGG: mmu04060; inferred from the human pair; Cytokine; membrane ligand; curators' verdict: not expressed; PMID 12134113